Relations of Homo sapiens DUSP23 in HumanCyc, through Pathway Commons
Pathway Commons derived these pairs by rule from the database's reactions. Any PMIDs belong to those reactions, and may not test the pair.

DUSP23 catalyses a step that precedes the step catalysed by GALNT1 [PMID 7592619, 8690719]; GALNT10; GALNT11; GALNT12; GALNT13; GALNT14; GALNT15; GALNT16; GALNT17; GALNT18; GALNT2; GALNT3; GALNT4; GALNT5; GALNT6; GALNT7; GALNT8; GALNT9; GALNTL6; OGT [PMID 2137449]; SELENOO [PMID 30270044]; TPST1 [PMID 9501187]; TPST2.